Relations between molecules in a Homo sapiens pathway from INOH.
The pairs below are inferred automatically from reactions and complexes. Any citations are for those, not for the pair itself. Where INOH names a whole class, such as kinases, every member is listed, tested or not.

Each of L-Tetrahydro-folic acid, 5-Formimino-tetrahydro-folic acid, N-Formimino-L-glutamic acid, N-Formimino-L-glutamate, L-glutamic acid is consumed under control of FTCD.
Each of L-Tetrahydro-folic acid, N-Formimino-L-glutamic acid, N-Formimino-L-glutamate is used to produce 5-Formimino-tetrahydro-folic acid, L-glutamic acid.
Each of 5-Formimino-tetrahydro-folic acid, L-glutamic acid is used to produce L-Tetrahydro-folic acid, N-Formimino-L-glutamate, N-Formimino-L-glutamic acid.
FTCD controls production of 5-Formimino-tetrahydro-folic acid, L-Tetrahydro-folic acid, L-glutamic acid, N-Formimino-L-glutamate, N-Formimino-L-glutamic acid.
L-Tetrahydro-folic acid reacts with N-Formimino-L-glutamate, N-Formimino-L-glutamic acid.
5-Formimino-tetrahydro-folic acid reacts with L-glutamic acid.
N-Formimino-L-glutamic acid reacts with L-Tetrahydro-folic acid.
L-Tetrahydro-folic acid reacts with N-Formimino-L-glutamate.

Genes (1): FTCD
Small molecules (5): 5-Formimino-tetrahydro-folic acid; L-Tetrahydro-folic acid; L-glutamic acid; N-Formimino-L-glutamate; N-Formimino-L-glutamic acid

Pathway: 5-Formimino-tetrahydro-folic acid + L-Glutamic acid = L-Tetrahydro-folic acid + N-Formimino-L-glutamic acid ( Folate metabolism )